Relations of Homo sapiens PPM1A in Comparative Toxicogenomics Database, through Pathway Commons
Gene-to-gene relations here were derived automatically, often by joining two papers through a shared chemical. They need not mean that one gene acts on the other.

PPM1A changes the state of BAD.
PPM1A has its expression controlled by NOG [PMID 27188386].
PPM1A has its state changed by ABCC1 [PMID 12018890, 23052202, 26598702]; AQP9 [PMID 15336539, 16968895, 19100828, 23563754, 25953102, 26598702]; CSF3 [PMID 22940758, 26598702]; SLC2A1 [PMID 17064664, 26598702].
PPM1A is affected by 2-methylcholine [PMID 21179406]; 4,4'-sulfonyldiphenol [PMID 34186270]; Arsenic Trioxide [PMID 20458559, 26598702]; Bisphenol B [PMID 34186270]; CGP 52608 [PMID 28238834]; Copper [PMID 30911355]; Glyphosate [PMID 31295307]; Resveratrol [PMID 23557933, 25888808]; Vincristine [PMID 23649840]; Zinc deficiency [PMID 18356318]; all-trans-retinoic acid [PMID 23724009]; aristolochic acid A [PMID 33212167]; benzo[a]pyrene [PMID 20064835, 22228805, 27901495]; bisphenol A [PMID 25181051, 33670352, 34186270]; bisphenol F [PMID 34186270]; bortezomib [PMID 20977926]; butanal [PMID 26079696]; cadmium dichloride [PMID 12160620]; chelator [PMID 30911355]; cisplatin [PMID 27392435]; coumestrol [PMID 19167446]; dorsomorphin [PMID 27188386]; entinostat [PMID 26272509, 27188386]; ethyl methanesulfonate [PMID 23649840]; formaldehyde [PMID 23649840].
PPM1A is affected by ivermectin [PMID 32959892]; leflunomide [PMID 28988120]; methyl methanesulfonate [PMID 23649840]; methylmercury chloride [PMID 28001369]; nickel atom [PMID 25583101]; ozone [PMID 35430440]; panobinostat [PMID 27188386]; phenylmercury acetate [PMID 26272509, 27188386]; sunitinib [PMID 31533062]; testosterone enanthate [PMID 17440010]; trichostatin A [PMID 24935251, 26272509, 27188386]; urethane [PMID 28818685]; valproic acid [PMID 19101580, 23179753, 24935251, 25192806, 25979313, 26272509 and 1 more]; volatile organic compound [PMID 20823639].
PPM1A is in a complex with RORA.